Organism: Homo sapiens

Receptors in cell-cell communication lists:
GUCY2D (Retinal guanylyl cyclase 1): listed by Guide to Pharmacology (via LIANA), OmniPath ligrecextra; stimulation; PMID 9931003
GUCY2F (Retinal guanylyl cyclase 2): listed by Guide to Pharmacology (via LIANA), OmniPath ligrecextra; stimulation

Ligand: GUCA1A
Protein name: Guanylyl cyclase-activating protein 1